HNMT (Homo sapiens): relations recorded in PathBank
These relations were computed from reaction records, so a cited paper may support only one of the underlying steps.

HNMT catalyses a step that follows the step catalysed by MAT2A [PMID 7943261, 8145732, 9175157, 10514445, 10644686, 11566133 and 2 more]; MAT2B [PMID 7943261, 8145732, 9175157, 10514445, 10644686, 11566133 and 2 more].